A compound

Properties:
- Formula: C20H32
- Exact mass: 272.2504
- Mol weight: 272.47

Reactions:
- Terpentedienyl diphosphate <=> this compound + Diphosphate (R09684, EC 4.2.3.36)
- this compound <=> Terpentecin (R11069)

Pathways:
- Biosynthesis of various antibiotics (map00998)
- Metabolic pathways (map01100)
- Biosynthesis of secondary metabolites (map01110)

Modules:
- Terpentecin biosynthesis, GGAP => terpentecin (M00788)

The compound described above: Terpentetriene
KEGG compound C19814

Cross-references:
- PubChem: 135626281
